Automatic matches of the figure's words to Homo sapiens gene names (unchecked): IFNAR2, IRF9, TYK2, STAT1, STAT2, IRF3, IRF7, IRF5

Caption: Proposed mechanism of IFITMs on CHIKV infection in human dermal cells. IFITMs expression in response of viral infection downregulated the expression of LGP2 and upregulated the expression of TLRs resulting in increasing type I interferon expression. IFITMs also upregulated the expression of STAT1 in IFNs signaling pathway which could further induced ISGs expression that can act against viral infection. Moreover, IFITMs in corresponding with cholesterol could inhibit the fusion step of viral replication restricted the viral infection. Figure was created using Keynote version 9.1 (https://www.apple.com/keynote/)
Paper: IFITMs exhibit antiviral activity against Chikungunya and Zika virus infection via the alteration of TLRs and RLRs signaling pathways. Nuttamonpat Gumpangseth, et al. Sci Rep. 2025;15(NA). PMC12056003, F7
Pathway figure: IFITMs on CHIKV infection in human dermal cells
